UCK1 (uridine-cytidine kinase 1)
Signalling relations curated in SPIKE. Organism: Homo sapiens.

- Interacts with: UCK1 (Y2H) [PMID 16169070]; UCK1 (Y2H) [PMID 16169070]